Pathway figure: Analysis of Zinc-Exporters Expression in Prostate Cancer
Paper: Analysis of Zinc-Exporters Expression in Prostate Cancer. Chandra K. Singh, et al. Sci Rep. 2016;6:36772. PMC5105060, F9
Possible Homo sapiens genes, matched automatically to the figure's text: CSF2, CCL4, CCL4L2, SLC30A2, PVR, SLC30A3, DIRAS3, ALPP, INSR, SLC30A1, SLC30A5, SLC30A8, SLC30A7, SNX27, SLC30A10, ELAVL1, SLC30A6, RIC3, WBP1, NAPA, B3GNT3, SLC30A4, CLPSL1, RBM25, SLC30A9

Caption: Zn-exporters were subjected to IPA to generate gene-gene interaction networks. The highlighted molecules with pink boundary are those involved in PCa. The gene-gene interactions are indicated by arrows. The solid lines denote a robust correlation with partner genes, and dashed lines indicate statistically significant but less frequent correlations. The upregulated Zn-exporters are represented in red color, downregulated ones in green, and unchanged ones in gray color. The uncolored nodes indicate additional genes of this network that appeared to complete Zn-exporter pathways.
